# New World clade C arenavirus glycoprotein
KEGG ortholog K24323
Symbol: GPC

Functional classification:
KEGG Orthology (KO) > Brite Hierarchies > Viral protein families > Viral proteins
KEGG Orthology (KO) > Brite Hierarchies > Viral protein families > Viral fusion proteins
Viral proteins > -ssRNA viruses > Mammarenavirus
Viral fusion proteins > Class I fusion proteins > Arenaviridae

References:
Charrel RN et al. Phylogeny of New World arenaviruses based on the complete coding sequences of the small genomic segment identified an evolutionary lineage produced by intrasegmental recombination. Biochem Biophys Res Commun 296:1118-24 (2002) doi:10.1016/S0006-291X(02)02053-3
Spiropoulou CF et al. New World arenavirus clade C, but not clade A and B viruses, utilizes alpha-dystroglycan as its major receptor. J Virol 76:5140-6 (2002) doi:10.1128/jvi.76.10.5140-5146.2002
